Pathway: hydrogen sulfide biosynthesis
Organism: Shouchella clausii (strain KSM-K16) (Alkalihalobacillus clausii)

Class: Sulfur metabolism

Sub-pathway: sulfite from sulfate
Member: Adenosine 5'-phosphosulfate reductase, gene cysH (ABC0611), UniProt Q5WKF5, EC 1.8.4.10
  [thioredoxin]-disulfide + sulfite + AMP + 2 H(+) = adenosine 5'-phosphosulfate + [thioredoxin]-dithiol [RHEA:21976]
  Cofactors: [4Fe-4S] cluster
  Location: Cytoplasm
  Function: Catalyzes the formation of sulfite from adenosine 5'-phosphosulfate (APS) using thioredoxin as an electron donor.
  Evidence for the pathway: by sequence model
Step 1 of 3: Sulfate adenylyltransferase, gene sat (ABC0612), UniProt Q5WKF4, EC 2.7.7.4
  sulfate + ATP + H(+) = adenosine 5'-phosphosulfate + diphosphate [RHEA:18133]
  Evidence for the pathway: by sequence model

Sub-pathway: hydrogen sulfide from sulfite (NADPH route)
Step 1 of 1: Sulfite reductase [NADPH] hemoprotein beta-component, gene cysI (ABC0619), UniProt Q5WKE7, EC 1.8.1.2
  hydrogen sulfide + 3 NADP(+) + 3 H2O = sulfite + 3 NADPH + 4 H(+) [RHEA:13801]
  Cofactors: siroheme, [4Fe-4S] cluster
  Evidence for the pathway: by sequence model
